3-aminopyridine-2-carboxaldehyde thiosemicarbazone
Mus musculus, Comparative Toxicogenomics Database, MeSH C078157

Effects on cell and tissue processes:
- 3-aminopyridine-2-carboxaldehyde thiosemicarbazone results in decreased cell population proliferation, in Blood, Cell Line, Tumor (PMID 25130544)
